Organism: Homo sapiens

Regulation collected from pathway and interaction resources:
1. Binding partners, no direction known: PNN [HINT, Lit-BM-17; PMID 12077342, 33961781, 35271311, 23602568]; RNPS1 [HINT, IntAct; PMID 17353931, 33961781, 35271311]; YWHAG [DOMINO, HINT, IntAct; PMID 15324660, 17353931, 33961781]

Intercellular roles and location: intracellular
NetPath pathways: Epidermal growth factor receptor (EGFR); T Cell Receptor (TCR)

Target: PRP4K
Identifier: Q13523
Protein name: Serine/threonine-protein kinase PRP4 homolog